Pathway: dTTP biosynthesis
Organism: Paracidovorax citrulli (strain AAC00-1) (Acidovorax citrulli)

Class: Pyrimidine metabolism

Member: Thymidylate synthase, gene thyA (Aave_1450), UniProt A1TM53, EC 2.1.1.45
  dUMP + (6R)-5,10-methylene-5,6,7,8-tetrahydrofolate = 7,8-dihydrofolate + dTMP [RHEA:12104]
  Location: Cytoplasm
  Function: Catalyzes the reductive methylation of 2'-deoxyuridine-5'-monophosphate (dUMP) to 2'-deoxythymidine-5'-monophosphate (dTMP) while utilizing 5,10-methylenetetrahydrofolate (mTHF) as the methyl donor and reductant in the reaction, yielding dihydrofolate (DHF) as a by-product. This enzymatic reaction provides an intracellular de novo source of dTMP, an essential precursor for DNA biosynthesis.
  Evidence for the pathway: by sequence model
